RHEA:36063: kunzeaol synthase

Enzyme classification: EC 4.2.3.143, kunzeaol synthase
Equation: (2E,6E)-farnesyl diphosphate + H2O = kunzeaol + diphosphate
Participants:
- (2E,6E)-farnesyl diphosphate [2-trans,6-trans-farnesyl diphosphate(3−)]: CHEBI:175763; formula C15H25O7P2, charge -3; SMILES CC(C)=CCC/C(C)=C/CC/C(C)=C/COP(=O)([O-])OP(=O)([O-])[O-]
- H2O [water]: CHEBI:15377; formula H2O, charge 0; SMILES O
- kunzeaol: CHEBI:72776; formula C15H26O, charge 0; SMILES C/C1=C\[C@H](O)[C@@H](C(C)C)CC/C(C)=C/CC1
- diphosphate [diphosphate(3−)]: CHEBI:33019; formula HO7P2, charge -3; SMILES O=P([O-])([O-])OP(=O)([O-])O
Reaction SMILES (left to right): CC(C)=CCC/C(C)=C/CC/C(C)=C/COP(=O)([O-])OP(=O)([O-])[O-].[H]O[H]>>C/C1=C\[C@H](O)[C@@H](C(C)C)CC/C(C)=C/CC1.O=P([O-])([O-])OP(=O)([O-])O
Status: approved, chemically balanced.
Cross-references: MetaCyc RXN-14375; KEGG R10493

Enzymes curated in Swiss-Prot (1 proteins, 1 organisms):
- Thapsia garganica (Deadly carrot) (Elaeoselinum garganicum): STS2, Sesquiterpene synthase 2 (K4LMW2; experimental; PMID:22938155)

Literature: PMID:22938155
